C7orf57 (chromosome 7 open reading frame 57)
Signalling relations curated in SPIKE. Organism: Homo sapiens.

Upstream: ATM regulates (effect not stated) C7orf57 by phosphorylation [Matsuoka 2007, PMID 17525332]